Pathway figure: Graphical presentation of the transformation vectors (pPR1 and pPR2TN) and carotenogenic expression vectors (pPR13F, pPR22F, pPR19F, and pPR40F)
Paper: Metabolic Engineering of the Carotenoid Biosynthetic Pathway in the Yeast Xanthophyllomyces dendrorhous (Phaffia rhodozyma). Jan C. Verdoes, et al. Appl Environ Microbiol. 2003 Jul;69(7):3728-3738. PMC165150, F3

Caption: Graphical presentation of the transformation vectors (pPR1 and pPR2TN) and carotenogenic expression vectors (pPR13F, pPR22F, pPR19F, and pPR40F). Depending on the orientation of the carotenogenic expression cassette, the vectors were denominated F (forward) or R (reverse) when the carotenogenic gene was transcribed in the same or opposite direction, respectively, as the G418 marker gene. The Sau3A* (not unique) this site was created by the ligation of BamHI and BglII sites. SI, site of insertion (the insert was a blunted EcoRI fragment in a blunted BstXI site; details are given in Table ).
